MNXR178418: RXN0-3002.c

Reaction: MALK-MONOMER (MNXM531646) + PD00237 (MNXM588822) = MONOMER0-1761 (MNXM570862)
Not balanced or not checked.
Compounds:
- MALK-MONOMER (MNXM531646; seedM:cpd29334)
- PD00237 (MNXM588822; seedM:cpd29450)
- MONOMER0-1761 (MNXM570862; seedM:cpd29366)

The same reaction in each source database:
- ModelSEED rxn28645 (RXN0-3002.c): MALK-MONOMER + PD00237 = MONOMER0-1761
